A KEGG ortholog group

[Pathways]
* Salivary secretion (map04970)

This ortholog is salivary acidic proline-rich phosphoprotein 1/2.
KEGG ortholog K13910
Symbol: PRH1_2

[Genes in model organisms]
* Homo sapiens (human): PRH1, PRH2

[References]
* Maeda N et al. Differential RNA splicing and post-translational cleavages in the human salivary proline-rich protein gene system. J Biol Chem 260:11123-30 (1985) PMID:2993301
* Bennick A. Structural and genetic aspects of proline-rich proteins. J Dent Res 66:457-61 (1987) PMID:3305627
